Characterised fungal biosynthetic genes: guanacastepene U (FunBGCs)

Organism: Candolleomyces candolleanus

Genes, in cluster order
- psaC (WKM69309.1; 535 aa, +): cytochrome P450 monooxygenase PsaC

References: PMID 37439572